Protein: IMMT (inner membrane mitochondrial protein)
Species: Homo sapiens
Database: PhosphoSitePlus regulatory sites
Protein type: Membrane protein, integral; Mitochondrial
UniProt: Q16891

Modified sites with a known effect (1):
- S528 phosphorylation: ELQFRRLsQEQVDNF | domain Mitofilin | function: intracellular localization | note: Parkin recruitment to mitochondria was negatively regulated by PKA-mediated phosphorylation of S528 of MIC60 and T11 of MIC19 | PMID 27153535
